MNXR169723: reaction in the MetaNetX namespace

Reaction: N(6)-acetyl-L-lysyl-[protein] (MNXM1090220) + O2 (MNXM735438) + H2O (WATER) = (S)-2-amino-6-oxohexanoyl-[protein] (MNXM1090472) + acetamide (MNXM4428) + H2O2 (MNXM732620)
Not balanced or not checked.

The same reaction in each source database:
- Rhea 51648: N(6)-acetyl-L-lysyl-[protein] + O2 + H2O = acetamide + (S)-2-amino-6-oxohexanoyl-[protein] + H2O2
